MNXR201356: reaction in the MetaNetX namespace

Reaction: reduced [NADPH--hemoprotein reductase] + 3-dehydro-6alpha-hydroxyteasterone + O2 = oxidized [NADPH--hemoprotein reductase] + 3-dehydroteasterone + 2 H2O
Not balanced or not checked.
Compounds:
- reduced [NADPH--hemoprotein reductase] (MNXM1090405; rheaG:11964)
- 3-dehydro-6alpha-hydroxyteasterone (MNXM147778; chebi:188496), C28H48O4, charge 0, SMILES CC(C)[C@H](C)[C@@H](O)[C@H](O)[C@@H](C)[C@H]1CC[C@H]2[C@@H]3C[C@H](O)[C@H]4CC(=O)CC[C@]4(C)[C@H]3CC[C@]12C
- O2 (MNXM735438; chebi:15379), O2, charge 0, SMILES O=O
- oxidized [NADPH--hemoprotein reductase] (MNXM1090406; rheaG:11965)
- 3-dehydroteasterone (MNXM734861; chebi:20000), C28H46O4, charge 0, SMILES CC(C)[C@H](C)[C@@H](O)[C@H](O)[C@@H](C)[C@H]1CC[C@H]2[C@@H]3CC(=O)[C@H]4CC(=O)CC[C@]4(C)[C@H]3CC[C@]12C
- H2O (WATER; mnx:WATER), H2O, charge 0, SMILES [H]O[H]

The same reaction in each source database:
- Rhea 69951: 3-dehydro-6alpha-hydroxyteasterone + reduced [NADPH--hemoprotein reductase] + O2 = 3-dehydroteasterone + oxidized [NADPH--hemoprotein reductase] + 2 H2O + H(+)
